Organism: Desulfatibacillum aliphaticivorans

Sub-pathway: L-glutamate 5-semialdehyde from L-glutamate
Step 2 of 2: Gamma-glutamyl phosphate reductase, gene proA (Dalk_4118), UniProt B8FM70, EC 1.2.1.41
  L-glutamate 5-semialdehyde + phosphate + NADP(+) = L-glutamyl 5-phosphate + NADPH + H(+) [RHEA:19541]
  Location: Cytoplasm
  Evidence for the pathway: by sequence model

Pathway: L-proline biosynthesis (amino-acid biosynthesis) in Desulfatibacillum aliphaticivorans.
